Organism: Homo sapiens
Location: Cell membrane; Lipid-anchor; Lipid-anchor; Cytoplasmic side; Early endosome membrane
General function: Involved in zinc ion binding
Specific function: Rab4/Rab5 effector protein acting in early endocytic membrane fusion and membrane trafficking of recycling endosomes. Required for endosome fusion either homotypically or with clathrin coated vesicles. Plays a role in the lysosomal trafficking of CTSD/cathepsin D from the Golgi to lysosomes. Also promotes the recycling of transferrin directly from early endosomes to the plasma membrane. Binds phospholipid vesicles containing phosphatidylinositol 3-phosphate (PtdInsP3)
Domains: FYVE (PF01363), Rbsn (PF11464)

## Associated metabolites
Guanosine triphosphate

## Gene Ontology
Component: cell part; intracellular
Function: ion binding; cation binding; metal ion binding; binding; transition metal ion binding; zinc ion binding

## References
PMID 14702039, PMID 15489334, PMID 19413330, PMID 16964243, PMID 18220336, PMID 11062261, PMID 16034420, PMID 11788822, PMID 15020713

Protein: Rabenosyn-5 (gene ZFYVE20, UniProt Q9H1K0, HMDBP08532, locus 3p25.1); also called 110 kDa protein, FYVE finger-containing Rab5 effector protein rabenosyn-5, Zinc finger FYVE domain-containing protein 20